MNXR157471: Ferredoxin oxidoreductase

Reaction: 2 Ferredoxin oxided form 2Fe 2S + NADPH = 2 Ferredoxin oxided form 2Fe 2S + NADP(+)
Not balanced or not checked.

The same reaction in each source database:
- BiGG FRDO4r (Ferredoxin oxidoreductase): Nicotinamide adenine dinucleotide phosphate - reduced + 2 Ferredoxin  oxided form 2Fe 2S = H+ + Nicotinamide adenine dinucleotide phosphate + 2 Ferredoxin  oxided form 2Fe 2S
